DLG2 (discs, large homolog 2 (Drosophila))
Signalling relations curated in SPIKE. Organism: Homo sapiens.

- Interacts with: ATP2B2 (IP) [PMID 11274188]; ABCA1 (Y2H) [PMID 17145710]; ATP2B4 (IP) [PMID 11274188]; LRP2 (IP) [PMID 16713569]; ERBB4 (Y2H) [PMID 17145710]